lupalbigenin
Homo sapiens, Comparative Toxicogenomics Database, MeSH C000599967

Lupalbigenin results in decreased phosphorylation of protein:
- AKT1, MAPK1, MAPK3 (PMID 25964563)

Lupalbigenin results in decreased expression of protein:
- BCL2 (PMID 25964563)

Effects on cell and tissue processes:
- lupalbigenin results in increased anoikis, in Lung, Cell Line, Tumor (PMID 25964563)
- lupalbigenin results in decreased cellular metabolic process, in Lung, Cell Line, Tumor (PMID 25964563)
